MIR325HG (Homo sapiens): relations recorded in Comparative Toxicogenomics Database

MIR325HG is affected by acrylamide [PMID 32763439].